One subsystem of OptFlux repository model iCY1106, a genome-scale metabolic model of an organism that the file does not name: 12 reactions and 13 genes.

1. UDP-glucose 4-epimerase, EC 5.1.3.2
   udp-d-galactose <-> udpglucose  (cytoplasm)
   Genes: (MA-072-4) or (MA-189-378) or (MA-189-399) or (MA-190-7) or (MA-323-88)

2. UDP-glucose-hexose-1-phosphate uridylyltransferase, EC 2.7.7.12
   alpha-d-glucose 1-phosphate + udp-d-galactose <-> udpglucose + alpha-d-galactose 1-phosphate  (cytoplasm)
   Genes: MA-268-86

3. Beta-galactosidase, EC 3.2.1.23
   H2O + lactose -> d-glucose + d-galactose  (cytoplasm)
   Genes: MA-184-462

4. Galactokinase, EC 2.7.1.6
   adenosine 5'-triphosphate + d-galactose -> H+ + adenosine 5'-diphosphate + alpha-d-galactose 1-phosphate  (cytoplasm)
   Genes: MA-139-295

5. Beta-galactosidase, EC 3.2.1.22
   H2O + Epimelibiose <-> d-galactose + d-mannose  (extracellular)
   Genes: (MA-297-232) or (MA-101-304)

6. Beta-galactosidase, EC 3.2.1.22
   H2O + Galactosylglycerol <-> d-galactose + glycerol  (extracellular)
   Genes: MA-297-232

7. Beta-galactosidase, EC 3.2.1.22
   H2O + Melibiitol <-> d-galactose + d-sorbitol  (extracellular)
   Genes: MA-297-232

8. Alpha-galactosidase, EC 3.2.1.22
   H2O + raffinose <-> d-galactose + sucrose  (extracellular)
   Genes: MA-297-232

9. Alpha-galactosidase, EC 3.2.1.22
   H2O + stachyose <-> d-galactose + raffinose  (extracellular)
   Genes: MA-297-232

10. Beta-galactosidase, EC 3.2.1.22
   H2O + 1-alpha-D-Galactosyl-myo-inositol <-> d-galactose + myo-inositol  (extracellular)
   Genes: MA-297-232

11. Alpha-galactosidase, EC 3.2.1.22
   H2O + melibiose -> d-galactose + d-glucose  (extracellular)
   Genes: MA-297-232

12. Alpha-glucosidase, EC 3.2.1.20
   H2O + sucrose -> d-glucose + d-fructose  (cytoplasm)
   Genes: (MA-090-277) or (MA-073-693) or (MA-206-63)

Genes: MA-139-295, MA-072-4, MA-189-378, MA-189-399, MA-190-7, MA-323-88, MA-184-462, MA-268-86, MA-297-232, MA-101-304, MA-090-277, MA-073-693, MA-206-63

Subsystem: Carbohydrate Metabolism:Galactose metabolism